A pathway in Homo sapiens.

Steps of the pathway (the order is not curated; it follows the arrows of the diagram):
1. Nerves -> VIP
2. Macrophage -> VIP
3. Blood vessels -> VIP
4. Th2 cell -> VIP
5. MHCII is linked to TCR (promoted by VIP)
6. cell -> cell
7. CD80:CD86 complex is linked to CD28 (promoted by VIP)
8. cell -> IgG2 (inhibited by cell)
9. cell -> IgG1 (promoted by cell)

Also drawn, without a connecting line: CD95 (FAS); CD86; IFNG; IL4; CTLA4; IL2; IL5; IL10; TGFB (TGFB1)

Gene products (14): FAS, IL12A, IFNG, IL2, IL4, IL5, IL10, CTLA4, TGFB1, VIP, TCR, CD80, CD86, CD28

Pathway name: Control of immune tolerance by vasoactive intestinal peptide
Organism: Homo sapiens. WikiPathways WP4484.
Classified as: T-helper 1 cell; homeostasis pathway; regulatory T cell; T cell; macrophage; T-helper 2 cell; B cell; signaling pathway pertinent to immunity; professional antigen presenting cell

Control of immune tolerance by VIP controls immune homeostasis. 
Vasoactive intestinal peptide (VIP) is released from nerve terminals (nervous source) and blood (endocrine source), or produced by T helper 2 (Th2) cells or macrophages (immune source) in response to antigenic and inflammatory stimulation. VIP induces immune tolerance and inhibits the autoimmune response through different non-excluding mechanisms. First, it induces the generation and differentiation of Th2 cells functions and decrease Th1 cell functions through direct actions on differentiating T cells, or indirectly by regulating antigen presenting cell (APC) functions. As a consequence, the inflammatory and autoimmune responses are impaired, and the anti-helminthic and atopic responses are increased, because the infiltration and activation of neutrophils and macrophages by interferon-γ (IFNγ) and the production of complement-activating IgG2 antibodies are avoided. Second, VIP impairs the co-stimulatory activity of APCs on effector T cells, inhibiting subsequent clonal expansion. This avoids the inflammatory response and its cytotoxic effect against the target tissue. Third, VIP induces the generation of regulatory T cells that suppress the activation of autoreactive T cells by producing interleukin-10 (IL-10) and transforming growth factor-β (TGFβ). This effect contributes to the maintenance of an anti-inflammatory state and restores immune tolerance.

Diagram labels: APC; T cell; Th1 cell; Th2 cell; Treg; - Balance towards Tregs compared to Th1 cells - Balance towards Th2 cells compared to Th1 cells; B cell
References:
- Gonzalez-Rey E et al. (2007) Regulation of immune tolerance by anti-inflammatory neuropeptides. Nat Rev Immunol. PMID 17186031